Complex: High-throughput cluster 345
Organism: Saccharomyces cerevisiae S288C
Source: YHTP2008, clusters from affinity purification and mass spectrometry

Subunits:
- ADH3
- RPL40A